Organism: Homo sapiens

Steps, following the curated links (steps without a link are placed after those that make their inputs):

Step 1: Mycothiol scavenges nitrosyl
Nitrosyl is scavenged by mycothiol (MSH), which is functionally analogous to glutathione, which mycobacteria do not possess (Miller et al. 2007).
Inputs: MSH + NO+
Outputs: MSNO + H+
Takes place in: cytosol
Where:
  MSH = mycothiol
  NO+ = oxidonitrogen(1+)
  MSNO = S-nitrosomycothiol
References, PMID: 17638697
Next: step 2

Step 2: MscR reduces nitrosomycothiol to ammonia
MscR is an alcohol dehydrogenase that can probably reduce nitrosomycothiol with the help of NADH/H+ reducing equivalents to the sulfinamide which then presumably decomposes to the thione and ammonia (Vogt et al. 2003).
Inputs: MSH + 2 NADH + nitrosomycothiol + H+
Outputs: MSSM + NH3 + H2O + 2 NAD
Takes place in: cytosol
Catalyst: MscR:Zn2+, oxidoreductase activity, acting on the aldehyde or oxo group of donors, NAD or NADP as acceptor (EC 1.2.1)
Where:
  nitrosomycothiol = S-nitrosomycothiol
  MSSM = mycothione
  MscR:Zn2+ = complex of MscR, Zn2+
References, PMID: 12809551
Leads on, in another pathway, to: TrxB reactivates TrxA

Step 3: Peroxynitrite is reduced to nitrite by AhpC
AhpC is an unusual peroxiredoxin - it has three cysteine residues that participate in the reduction of toxic peroxynitrite to nitrite. In a second step, another thioredoxin or the reductase chain AhpD/DlaT/Lpd is needed for reactivation (Guimaraes et al. 2005).
Inputs: 2 ONOO- + 2 AhpC
Outputs: 2 AhpC(ox.) + 2 Nitrite + 2 H2O
Takes place in: cytosol
Catalyst: AhpC hexamer, peroxiredoxin activity (EC 1.11.1.24)
Where:
  ONOO- = peroxynitrite
  AhpC(ox.): with L-cystine (cross-link) at 174, L-cystine (cross-link) at 176
  AhpC hexamer = complex of 6 AhpC
References, PMID: 15886207
Leads on, in another pathway, to: AhpD reactivates AhpC; TrxA reactivates AhpC

Step 4: Glutathione is taken up by the bacterium
Glutathione is taken up by the bacterium by an ABC transporter called the oligopeptide importer. OppA determines substrate specificity (Dasgupta et al. 2010).
Inputs: GSH [cytosol]
Outputs: GSH [periplasmic space]
Catalyst: Oligopeptide importer [plasma membrane], peptide transmembrane transporter activity
Where:
  GSH = glutathionate(1-)
  Oligopeptide importer = complex of OppC, OppA, OppB (oppD), OppD (oppB)
References, PMID: 20808924

Step 5: Peroxynitrite is reduced by AhpE
The peroxiredoxin AhpE participates in reducing peroxynitrite to nitrite, but how it is recycled back to the reduced form is still unknown (Hugo et al. 2009).
Inputs: ONOO- + AhpE dimer (red.)
Outputs: Nitrite + AhpE dimer (ox.) + H2O
Takes place in: cytosol
Catalyst: AhpE dimer (red.), peroxiredoxin activity (EC 1.11.1.24)
Where:
  AhpE dimer (red.) = complex of 2 AhpE
  AhpE dimer (ox.) = complex of 2 AhpE (ox.) {L-cystine (cross-link) at 45}
References, PMID: 19737009

Step 6: MsrA/B reduces peptide-methionine S/R-sulfoxides
MsrA and MsrB are enzymes that can both reduce the S- and R-stereoisomers of (peptidyl-) methionine sulfoxide. The exact nature of the accompanying thioredoxin is not settled, but it is predicted to be TrxA. The whole methionine-MsrA/B-thioredoxin-and-reductase system is an important part of NO detoxification in Mtb (St John et al. 2001, Lee et al. 2009).
Inputs: Peptide methionine sulfoxide + TrxA
Outputs: Peptide-Methionine + TrxA(ox.)
Takes place in: cytosol
Catalyst: MsrA/B, peptide-methionine (S)-S-oxide reductase activity (EC 1.8.4.11)
Where:
  Peptide methionine sulfoxide = any of Peptide-Methionine (R)-Sulfoxide, Peptide-Methionine (S)-Sulfoxide
  TrxA(ox.): with L-cystine (cross-link) at 37
  MsrA/B = any of MsrA, MsrB (MT2748)
References, PMID: 11481433, 19040639
Leads on, in another pathway, to: TrxB reactivates TrxA

Step 7: Nitrosoglutathione gets cleaved to Cys(NO)-Gly
Most gamma-glutamyl transpeptidases (GGT) cleave both glutathione and glutathione conjugates. Mtb GGT cleaves nitrosoglutathione )GSNO) to Cys(NO)-Gly, thus making it soluble for transport into the cytosol (Dayaram et al. 2006).
Inputs: GSNO + Amino Acid
Outputs: γ-Glu-AA + S-NO-CysGly
Takes place in: periplasmic space
Catalyst: GgtA (ggt-1), glutathione gamma-glutamate hydrolase (EC 3.4.19.13)
Where:
  GSNO = S-nitrosoglutathione
  γ-Glu-AA = 5-L-glutamyl amino acid
  S-NO-CysGly = S-nitroso-L-cysteinylglycine
References, PMID: 16452418

Step 8: Nitrogen dioxide is reduced to NO by F420
The archaeal cofactor F420 reduces toxic nitrogen dioxide that can be produced when NO and oxygen combine. F420 itself is reduced by the enzyme Fgd (Purwantini & Mukhopadyay 2008).
Inputs: F420(red.) [cytoplasm] + NO2 [cytosol]
Outputs: NO [cytosol] + F420(ox.) [cytoplasm] + H2O [cytosol]
Where:
  NO2 = nitrogen dioxide
  NO = nitric oxide
References, PMID: 19325122

Step 9: Nitric oxide is oxidized to nitrate
Heme proteins, especially the truncated globin GlbN in Mtb possess oxygen-dependent nitric oxide dioxygenase activity, where the heme that is oxidized to ferriheme in the process will need to be reduced in a second step to activate the protein again. The responsible heme protein reductase is unknown (Ouellet et al. 2002, Pathania et al. 2002).
Inputs: 2 O2 + 2 NO+ + GlbN:Heme dimer
Outputs: GlbN:Ferriheme dimer + NO3-
Takes place in: cytosol
Catalyst: GlbN:Heme dimer, nitric oxide dioxygenase [NAD(P)H] activity (EC 1.14.12.17)
Where:
  GlbN:Heme dimer = complex of 2 ferroheme, 2 GlbN
  ferroheme = ferroheme b(2-)
  GlbN:Ferriheme dimer = complex of 2 FeHM, 2 GlbN
  FeHM = ferriheme b
  NO3- = nitrate
References, PMID: 12207698, 11959913

Step 10: Peroxynitrite is reduced to nitrite by Tpx
Tpx, like AhpC, is a peroxiredoxin with alkylhydroperoxidase, peroxidase, and peroxynitritase activities. Peroxynitrite is detoxified to nitrite (Jaeger et al. 2006, Rho et al. 2006).
Inputs: 2 ONOO- + 2 Tpx
Outputs: 2 Tpx(ox.) + 2 Nitrite + 2 H2O
Takes place in: cytosol
Catalyst: Tpx dimer, peroxiredoxin activity (EC 1.11.1.24)
Where:
  Tpx(ox.): with L-cystine (cross-link) at 60
  Tpx dimer = complex of 2 Tpx
References, PMID: 14871480, 16884737
Leads on, in another pathway, to: TrxA/B1 reactivates Tpx

Participating genes (0): 
Mycobacterium tuberculosis H37Rv genes: ahpC, ahpE, glbN, mscR, msrA, oppA, oppB, oppC, oppD, tpx, trxA
Mycobacterium tuberculosis CDC1551 genes: MT2748, ggt-1

These steps make up the pathway: Tolerance by Mtb to nitric oxide produced by macrophages
Reactome R-HSA-1222538; GO: symbiont-mediated detoxification of host-generated reactive oxygen species (GO:0141082)

Part of: Latent infection - Other responses of Mtb to phagocytosis

Reactive nitrogen species (RNS), like reactive oxygen species, have numerous target molecules in the bacterial cell, and Mtb has developed remedies to the most important ones of them. This is a key reason for its ability to stay alive in the hostile environment of the late phagosome within human macrophages.
Mtb repairs single-base DNA damage caused by DNA alkylation; it scavenges nitric oxide with large amounts of mycothiol and methionine-rich proteins (the nitroso compounds later being reduced). Nitric oxide and peroxynitrite are also directly reduced by a battery of hemoglobins and peroxiredoxins, supported by a network of thioredoxins and respective NADPH-dependent reductases (Fang. 2004).
References, PMID: 15378046